MNXR142816: Dolichyl-phosphate-mannose-glycolipid alpha-mannosyltransferase (uterus)

Reaction: Dolichol phosphate, human uterine homolog + (alpha-D-Mannosyl)6-beta-D-mannosyl-diacetylchitobiosyldiphosphodolichol, human uterine homolog = Dolichyl phosphate D-mannose + (alpha-D-Mannosyl)5-beta-D-mannosyl-diacetylchitobiosyldiphosphodolichol, human uterine homolog
Not balanced or not checked.

The same reaction in each source database:
- BiGG DOLPMT2_Uer (Dolichyl-phosphate-mannose-glycolipid alpha-mannosyltransferase (uterus)): H+ + 0.1 Dolichol phosphate, human uterine homolog + 0.1 (alpha-D-Mannosyl)6-beta-D-mannosyl-diacetylchitobiosyldiphosphodolichol, human uterine homolog = 0.1 Dolichyl phosphate D-mannose, human uterine homolog + 0.1 (alpha-D-Mannosyl)5-beta-D-mannosyl-diacetylchitobiosyldiphosphodolichol, human uterine homolog
